Pathway figure: Propofol and Orexin A interfere with neurite retraction
Paper: Orexin A Inhibits Propofol-Induced Neurite Retraction by a Phospholipase D/Protein Kinase Cε-Dependent Mechanism in Neurons. Karin Björnström, et al. PLoS One. 2014;9(5):e97129. PMC4020800, F3

Caption: A proposed schematic view of how propofol and OA interfere with neurite retraction. Propofol binds to GABAAR and causes neurite retraction through the RhoA/ROK pathway by activating the acto-myosin complex (blue box), where phosphorylation of myosin via myosin light chain kinase (MLCK) causes contraction of the neurite. When myosin is de-phosphorylated via myosin light chain phosphatase (MLCP) the neurite extends. OA binds to OXR and activates PLD, increasing DAG, which activates PKCε by increasing the phosphorylation of PKCε Ser729. The activated PKCε translocates from the cytosol to the cell membrane. The now activated PKCε then interfere with a membrane effector, possibly the GABAAR, which might cause a decrease in the amount of GABAAR at the cell surface. PKCε also have an actin binding motif, that could directly interfere with the cytoskeletal actin involved in the contractile response causing neurite retraction. PKCε stabilizes F-actin when bound, and then retraction could not take place. Propofol reduces the phosphorylation of PKCε Ser729 below the amount in unstimulated cells, suggesting that propofol counter-balances the normal activity of cellular PKCε; the signalling pathway of propofol might include PLD as inhibition of PLD restore PKCε Ser729 phosphorylation. The exact pathway used, is yet to be determined.
